EC 2.1.1.346: U6 snRNA m6A methyltransferase (BRENDA)
Synonyms: m6A methyltransferase, m6A RNA methyltransferase, methyltransferase like protein 16, methyltransferase-like protein 16, METTL16, N6-methyladenosine (m6A) methyltransferase, RNA m6A methyltransferase

Protein:
- METTL16 (Q86W50); Homo sapiens [Pendleton 2017, Warda 2017, Shimba 1995, Yeon 2018, Koh 2019, Ruszkowska 2018]

Natural substrates and products:
- S-adenosyl-L-methionine + adenine in MAT2A hairpin 1 -> S-adenosyl-L-homocysteine + N6-methyladenine in MAT2A hairpin 1; Homo sapiens [Pendleton 2017]
- S-adenosyl-L-methionine + adenine in U6 lncRNA -> S-adenosyl-L-homocysteine + N6-methyladenine in U6 lncRNA; Homo sapiens [Warda 2017]
- S-adenosyl-L-methionine + adenine in U6 ncRNA -> S-adenosyl-L-homocysteine + N6-methyladenine in U6 ncRNA; Homo sapiens [Warda 2017]
- S-adenosyl-L-methionine + adenine in U6 pre-mRNA -> S-adenosyl-L-homocysteine + N6-methyladenine in U6 pre-mRNA; Homo sapiens [Warda 2017]
- S-adenosyl-L-methionine + adenine in U6 snRNA -> S-adenosyl-L-homocysteine + N6-methyladenine in U6 snRNA; Homo sapiens [Pendleton 2017, Koh 2019]
- S-adenosyl-L-methionine + adenine in U6 snRNA -> S-adenosyl-L-homocysteine + N6-methyladenine in U6 snRNA (the enzyme is responsible for N6-methylation of A43 of the U6 snRNA); Homo sapiens [Warda 2017]
- S-adenosyl-L-methionine + adenine in U6 snRNA -> S-adenosyl-L-homocysteine + N6-methyladenine in U6 snRNA (the enzyme methylates U6 spliceosomal RNA and interacts with the 3'-terminal RNA triple helix of MALAT1 (metastasis-associated lung adenocarcinoma transcript 1). Full-length METTL16 binds to the MALAT1 RNA triple helix, but monomeric METTL16_291 does not); Homo sapiens [Ruszkowska 2018]
- S-adenosyl-L-methionine + adenine-43 in U6 snRNA -> S-adenosyl-L-homocysteine + N6-methyladenine-43 in U6 snRNA; Homo sapiens [Shimba 1995]

Substrates and products:
- U6 snRNA lacking the stem-loop near the 5' end is as efficient a substrate as the full-length U6 snRNA. U6 snRNA(41-106) is not methylated efficiently. Deletion of 19 nucleotides of the 3' end stem-loop structure (U6 snRNA(1-88)) reduces the efficiency to 20-45% of the wild-type, and U6 snRNA(1-67) does not serves as substrate at all; Homo sapiens [Shimba 1995]
- S-adenosyl-L-methionine + adenine in U6 snRNA -> S-adenosyl-L-homocysteine + N6-methyladenine in U6 snRNA; Homo sapiens [Ruszkowska 2018]
- S-adenosyl-L-methionine + adenine in U6 snRNA -> S-adenosyl-L-homocysteine + N6-methyladenine in U6 snRNA (generation of a comprehensive atlas of methylome uniquely mediated by methyltransferase. METTL16 indirectly impacts manifold methylation targets beyond its consensus target motif (UACm6AGAGAA)); Homo sapiens [Koh 2019]

Function:
- malfunction (METTL16 depletion decreases MAT2A expression, resulting in reduced intracellular S-adenosyl-L-methionine, a key substrate required for RNA methylation. Loss of METTL16 can result in a transcriptome-wide loss of m6A methylation beyond sites directly methylated by METTL16); Homo sapiens [Koh 2019]
- metabolism (the enzyme is required for induction of MAT2A splicing); Homo sapiens [Pendleton 2017]

Localisation:
- nucleus; Homo sapiens [Shimba 1995]

Source tissue:
- colorectal cancer cell; Homo sapiens [Yeon 2018]
- HEK-293 cell; Homo sapiens [Warda 2017]
- HEK-293T cell; Homo sapiens [Koh 2019]
- HeLa cell; Homo sapiens [Pendleton 2017, Shimba 1995]

Subunits:
- x * 80000, SDS-PAGE; Homo sapiens [Warda 2017]
- dimer (full-length METTL16 forms a homodimer and METTL16_291 exists as a monomer); Homo sapiens [Ruszkowska 2018]
- monomer (full-length METTL16 forms a homodimer and METTL16_291 exists as a monomer); Homo sapiens [Ruszkowska 2018]

Crystal structure:
- hanging-drop method at 19°C. Crystal structures of the N-terminal methyltransferase domain (residues 1-291) of human METTL16 (METTL16_291): an apo structure at 1.9 A resolution and a post-catalytic S-adenosylhomocysteine bound complex at 2.1 A resolution. The structures revealed a highly conserved Rossmann fold that is characteristic of class I S-adenosylmethionine-dependent methyltransferases and a large, positively charged groove. This groove likely represents the RNA-binding site and it includes structural elements unique to METTL16; Homo sapiens [Ruszkowska 2018]

Names used:
- m6A RNA methyltransferase; Homo sapiens [Ruszkowska 2018]
- methyltransferase like protein 16; Homo sapiens [Yeon 2018]
- methyltransferase-like protein 16; Homo sapiens [Ruszkowska 2018]
- METTL16; Homo sapiens [Pendleton 2017, Warda 2017, Shimba 1995, Yeon 2018, Koh 2019, Ruszkowska 2018]
- N6-methyladenosine (m6A) methyltransferase; Homo sapiens [Warda 2017]

References:
[Pendleton 2017] Pendleton, K.E.; Chen, B.; Liu, K.; Hunter, O.V.; Xie, Y.; Tu, B.P.; Conrad, N.K. The U6 snRNA m6A methyltransferase METTL16 regulates SAM synthetase intron retention (2017), Cell, 169, 824-835.e14 .
[Warda 2017] Warda, A.S.; Kretschmer, J.; Hackert, P.; Lenz, C.; Urlaub, H.; Hoebartner, C.; Sloan, K.E.; Bohnsack, M.T. Human METTL16 is a N6-methyladenosine (m6A) methyltransferase that targets pre-mRNAs and various non-coding RNAs (2017), EMBO Rep., 18, 2004-2014 .
[Shimba 1995] Shimba, S.; Bokar, J.A.; Rottman, F.; Reddy, R. Accurate and efficient N-6-adenosine methylation in spliceosomal U6 small nuclear RNA by HeLa cell extract in vitro (1995), Nucleic Acids Res., 23, 2421-2426 .
[Yeon 2018] Yeon, S.Y.; Jo, Y.S.; Choi, E.J.; Kim, M.S.; Yoo, N.J.; Lee, S.H. Frameshift mutations in repeat sequences of ANK3, HACD4, TCP10L, TP53BP1, MFN1, LCMT2, RNMT, TRMT6, METTL8 and METTL16 genes in colon cancers (2018), Pathol. Oncol. Res., 24, 617-622 .
[Koh 2019] Koh, C.w.Q.; Goh, Y.T.; Goh, W.S.S. Atlas of quantitative single-base-resolution N6-methyl-adenine methylomes (2019), Nat. Commun., 10, 5636 .
[Ruszkowska 2018] Ruszkowska, A.; Ruszkowski, M.; Dauter, Z.; Brown, J.A. Structural insights into the RNA methyltransferase domain of METTL16 (2018), Sci. Rep., 8, 5311 .